An enzyme

Reaction:
- S-adenosyl-L-methionine + guanine527 in 16S rRNA = S-adenosyl-L-homocysteine + N7-methylguanine527 in 16S rRNA

Substrates:
- S-adenosyl-L-methionine; guanine527 in 16S rRNA

Products:
- S-adenosyl-L-homocysteine; N7-methylguanine527 in 16S rRNA

The enzyme described above: 16S rRNA (guanine527-N7)-methyltransferase
EC 2.1.1.170
Class: Transferases > Transferring one-carbon groups > Methyltransferases
Systematic name: S-adenosyl-L-methionine:16S rRNA (guanine527-N7)-methyltransferase
Also called: ribosomal RNA small subunit methyltransferase G; 16S rRNA methyltransferase RsmG; GidB; rsmG (gene name)

Comment:
- The enzyme specifically methylates guanine527 at N7 in 16S rRNA.

Orthologs:
- 16S rRNA (guanine527-N7)-methyltransferase (gidB, rsmG, K03501): Arabidopsis AT5G50110; E. coli rsmG

History:
- EC 2.1.1.170 created 2010

References:
- Okamoto S et al. Loss of a conserved 7-methylguanosine modification in 16S rRNA confers low-level streptomycin resistance in bacteria. Mol Microbiol 63:1096-106 (2007) PMID:17238915
- Romanowski MJ et al. Crystal structure of the Escherichia coli glucose-inhibited division protein B (GidB) reveals a methyltransferase fold. Proteins 47:563-7 (2002) PMID:12001236
